Compound: 3,8'-Biflaviolin
KEGG compound C18014
Also called: 2,3',4,6',7,8'-Hexahydroxy-1,2'-binaphthalene-1',4',5,8-tetraone

Properties:
Formula: C20H10O10
Exact mass: 410.0274
Mol weight: 410.29

Reactions:
2 Flaviolin + 2 Reduced ferredoxin + 2 H+ + Oxygen <=> 3,8'-Biflaviolin + 2 Oxidized ferredoxin + 2 H2O (R08913, EC 1.14.19.69, 1.14.21.7)

Classification:
Lipids > PK  Polyketides > PK13 Aromatic polyketides > PK1302 Naphthalenes and naphthoquinones

Cross-references:
PubChem: 96024234
